MNXR187387: reaction in the MetaNetX namespace

Reaction: pyruvate (MNXM23) + dATP (MNXM286) = dADP (MNXM735047)
Not balanced or not checked.

The same reaction in each source database:
- ModelSEED rxn47326: Pyruvate + dATP = H+ + dADP
